A lipid-related gene of Rattus norvegicus (LIPID MAPS Proteome Database).

Summary: catalyzes Ca+2 dependent hydrolysis of phospholipids including hydrolysis of L-alpha-1-stearoyl-2-arachidonyl phosphatidylinositol [RGD, Feb 2006]
Catalytic Activity: Phosphatidylcholine + H(2)O = 1- acylglycerophosphocholine + a carboxylate
Cofactor: Note=Binds 1 calcium ion per subunit. ;
Similarity: Belongs to the phospholipase A2 family
Subcellular Location: Secreted .
KEGG pathways: alpha-Linolenic acid metabolism; Arachidonic acid metabolism; Ether lipid metabolism; Fat digestion and absorption; Glycerophospholipid metabolism; Linoleic acid metabolism; Metabolic pathways; Pancreatic secretion; Ras signaling pathway; Vascular smooth muscle contraction
GO function: calcium ion binding (IEA); phospholipase A2 activity (IEA)
GO process: lipid catabolic process (IEA); phospholipid metabolic process (IEA)
GO component: extracellular region (IEA)
Domains: Phospholipase A2; Phospholipase A2 domain; Phospholipase A2, active site

The entry described above is Pla2g2c, phospholipase A2, group IIC (Rattus norvegicus).